TCA cycle and deficiency of pyruvate dehydrogenase complex (PDHc)
Organism: Homo sapiens. WikiPathways WP2453.
Classified as: disease pathway; citric acid cycle pathway; pyruvate decarboxylase deficiency pathway

When transported into the inner mitochondrial matrix, pyruvate encounters two principal metabolizing enzymes: pyruvate carboxylase, PC (a gluconeogenic enzyme) and pyruvate dehydrogenase (PDH), the first enzyme of the PDH complex (PDHc). With a high cell-energy charge, co-enzyme A (CoA) is highly acylated, principally as acetyl-CoA, and able to obligately activate pyruvate carboxylase, directing pyruvate toward gluconeogenesis. When the energy charge is low, CoA is not acylated, therefore, pyruvate carboxylase is inactive, and pyruvate is preferentially metabolized via the PDHc and the TCA cycle to CO2 and H2O. The acetyl-CoA produced by the PDHc enters the TCA cycle and the reduced electron carriers (NADH and FADH2) that are generated during the oxidative reactions can then be used to drive ATP synthesis via oxidative phosphorylation.
Description source: The Medical Biochemistryp Page.

Proteins on this pathway have targeted assays available via the CPTAC Assay Portal.

Steps of the pathway (the order is not curated; it follows the arrows of the diagram):
1. (S)-Malate <-> Fumarate (catalysed by FH)
2. (S)-Malate <-> Oxaloacetate (catalysed by MDH1)
3. Fumarate <-> Succinate (catalysed by SDHA)
4. Oxaloacetate leads to Phosphoenol- pyruvate (catalysed by PCK1)
5. Phosphoenol- pyruvate leads to [Glycolysis] (dashed line)
6. [Glycolysis] leads to Pyruvate (dashed line)
7. Pyruvate leads to 2-Hydroxy-ethyl- ThPP (catalysed by PDHA1)
8. Pyruvate leads to Oxaloacetate (catalysed by PC)
9. 2-Hydroxy-ethyl- ThPP leads to S-Acetyldihydro- lipoamide-E (catalysed by PDHA1)
10. S-Acetyldihydro- lipoamide-E <-> Acetyl-CoA (catalysed by DLAT)
11. DLST leads to Dihydro- lipoamide-E
12. Dihydro- lipoamide-E <-> Lipoamide-E (catalysed by DLD)
13. Lipoamide-E leads to OGDH
14. OGDH leads to ThPP
15. ThPP leads to OGDH
16. S-Succinyl- dihydrolipoamide-E <-> Succinoyl-CoA (catalysed by DLST)
17. S-Succinyl- dihydrolipoamide-E <-> 3-carboxy-1- hydroxypropyl-ThPP (catalysed by OGDH)
18. Succinoyl-CoA <-> Succinate (catalysed by SUCLG2)
19. Citrate <-> Oxaloacetate (also taking part, side not shown in the drawing: Acetyl-CoA; catalysed by (ACLY, CS))
20. Citrate <-> Isocitrate (catalysed by ACO1)
21. Isocitrate <-> Oxalosuccinate (catalysed by IDH1)
22. Isocitrate -- 2-Oxo-glutarate (catalysed by IDH3A)
23. Oxalosuccinate <-> 2-Oxo-glutarate (catalysed by IDH1)
24. 2-Oxo-glutarate <-> 3-carboxy-1- hydroxypropyl-ThPP (catalysed by OGDH)
25. DLAT leads to Dihydro- lipoamide-E
26. Lipoamide-E leads to PDHA1
27. PDHA1 leads to ThPP
28. ThPP leads to PDHA1

Gene products (16): DLST, DLD, ACO1, FH, MDH1, OGDH, IDH1, PCK1, ACLY, CS, SUCLG2, PDHA1, IDH3A, SDHA, PC, DLAT

Small molecules: ThPP (KEGG Compound C00068), Pyruvate (KEGG Compound C00022), Isocitrate (KEGG Compound C00311), Acetyl-CoA (KEGG Compound C00024), 2-Hydroxy-ethyl- ThPP (KEGG Compound C05125), Oxalosuccinate (KEGG Compound C05379), Citrate (KEGG Compound C00158), Succinate (KEGG Compound C00042), Oxaloacetate (KEGG Compound C00036), Dihydro- lipoamide-E (CHEBI:80219), Lipoamide-E (KEGG Compound C15972), 3-carboxy-1- hydroxypropyl-ThPP (PubChem-compound 440649), Succinoyl-CoA (KEGG Compound C00091), Phosphoenol- pyruvate (KEGG Compound C00074), (S)-Malate (KEGG Compound C00149), 2-Oxo-glutarate (KEGG Compound C00026), S-Succinyl- dihydrolipoamide-E (KEGG Compound C16254), Fumarate (KEGG Compound C00122), S-Acetyldihydro- lipoamide-E (KEGG Compound C16255)

Linked pathways: Glycolysis